Organism: Anaplasma phagocytophilum (strain HZ)

Sub-pathway: biotin from 7,8-diaminononanoate
Step 2 of 2: Biotin synthase, gene bioB (APH_0218), UniProt Q2GLB4, EC 2.8.1.6
  (4R,5S)-dethiobiotin + (sulfur carrier)-SH + 2 reduced [2Fe-2S]-[ferredoxin] + 2 S-adenosyl-L-methionine = (sulfur carrier)-H + biotin + 2 5'-deoxyadenosine + 2 L-methionine + 2 oxidized [2Fe-2S]-[ferredoxin] [RHEA:22060]
  Cofactors: [4Fe-4S] cluster, [2Fe-2S] cluster
  Evidence for the pathway: by sequence model

Pathway: biotin biosynthesis (cofactor biosynthesis) in Anaplasma phagocytophilum (strain HZ).
